MNXR179288: 3.2.1.68-RXN

Reaction: D-maltose = 2 Dextran + H2O
Not balanced or not checked.
EC numbers: 3.2.1.68 (isoamylase)

The same reaction in each source database:
- ModelSEED rxn30585 (3.2.1.68-RXN; reac_110): H2O + 2 Dextran = Maltose
